SynGO synapse annotation of Grin1
GO-CAM causal activity model. Organism: Rattus norvegicus.
Rationale: localisation of NR1 in presynapse using immuno EM. 22/11/2017 Pim - Based on the known transmembrane topology of the protein, the "integral component of ... membrane" term was chosen.. Experimental description: For preembedding immuno electron microscopy, a 24-day-old Wistar rat was anesthetized with pentobarbital (60 mg/kg) and intracardially perfused with 4% PFA and 0.1% glutaraldehyde in PBS. After dissection, the cerebellum was kept overnight at 4 °C in 4% PFA. Vibratome saggital sections (100
Gene products: Grin1

Annotated activities:
1. activity of Grin1 [PMID 19666514]
   occurs in: presynaptic membrane (part of parallel fiber to Purkinje cell synapse) [PMID 19666514]